Cep72 (MGI:MGI:1921720)
Organism: Mus musculus
Type: Gene Ontology causal activity model

Annotated activities:
- Cep72 has identical protein binding; input Cep72 [PMID 11591653]
Other statements:
- Cep72 (located in centriolar satellite (part of fibroblast)) [PMID 24415959]